MIR5191 (Homo sapiens): relations recorded in Comparative Toxicogenomics Database

MIR5191 is affected by 4,4'-sulfonyldiphenol [PMID 31601247]; fulvestrant [PMID 31601247]; sodium arsenite [PMID 28972549].